Kinase: Jak2 (Janus kinase 2)
Organism: Mus musculus
Source: PhosphoSitePlus kinase-substrate dataset
Notation: residue and position, then seven residues on each side, with modifiable residues in lower case

Substrates (15):
- Ass1 (argininosuccinate synthetase 1): Y87 SALYEDRyLLGTsLA in Arginosuc_synth (in vivo and in vitro)
- Atoh1 (atonal bHLH transcription factor 1): Y78 CTARAAQyLLHSPEL (in vivo); Y78 CTARAAQyLLHSPEL (in vitro, human kinase)
- Cdkn1b (cyclin dependent kinase inhibitor 1B): Y88 RGsLPEFyYRPPRPP (in vivo and in vitro)
- Crebbp (CREB binding protein): Y1126 QLLGIPDyFDIVKNP in Bromodomain (in vivo and in vitro, human kinase)
- Ctla4 (cytotoxic T-lymphocyte-associated protein 4): Y201 SPLTTGVyVKMPPTE (in vivo and in vitro, human kinase)
- Epor (erythropoietin receptor): Y503 SEPLHPGyVACS___ (in vivo, human kinase); Y453 PTPPHLKyLyLVVSD (in vivo, human kinase); Y455 PPHLKyLyLVVSDSG (in vivo, human kinase)
- Gsk3b (glycogen synthase kinase 3 beta): Y216 RGEPNVsyICsRYYR in Pkinase (in vivo and in vitro)
- Jak2 (Janus kinase 2): Y972 EyLGTKRyIHRDLAT in PK_Tyr_Ser-Thr (in vivo and in vitro); Y1008 LPQDKEyyKVKEPGE in PK_Tyr_Ser-Thr (in vitro); Y570 VRREVGDyGQLHKTE in PK_Tyr_Ser-Thr (in vivo and in vitro); Y868 GSVEMCRyDPLQDNT in PK_Tyr_Ser-Thr (in vivo and in vitro); Y206 AVyNSVSyKTFLPKC in FERM_F2 (in vitro); Y119 ILYRIRFyFPHWYCS in FERM_F1 (in vitro); Y931 NLRLIMEyLPyGSLR in PK_Tyr_Ser-Thr (in vitro); Y940 PyGSLRDyLQKHKER in PK_Tyr_Ser-Thr (in vitro); Y637 KFGsLDTyLKKNKNS in PK_Tyr_Ser-Thr (in vivo and in vitro); Y317 TEQDVQLyCDFPDII in Jak1_Phl (in vivo); Y966 QICKGMEyLGTKRyI in PK_Tyr_Ser-Thr (in vivo and in vitro); Y813 NSLFTPDyELLTEND (in vitro); Y1007 VLPQDKEyyKVKEPG in PK_Tyr_Ser-Thr (in vitro); Y201 DQTPLAVyNSVSyKT in FERM_F2 (in vitro); Y918 VkyKGVCySAGRRNL in PK_Tyr_Ser-Thr (in vitro); Y934 LIMEyLPyGSLRDyL in PK_Tyr_Ser-Thr (in vitro); Y221 VRAKIQDyHILTRKR in FERM_F2 (in vivo and in vitro); Y913 QHDNIVkyKGVCySA in PK_Tyr_Ser-Thr (in vitro); Y1007 VLPQDKEyyKVKEPG in PK_Tyr_Ser-Thr (in vivo, human kinase)
- Jak3 (Janus kinase 3): Y820 FEERHLKyISLLGKG in PK_Tyr_Ser-Thr (in vitro); Y976 LLPLGKDyyVVREPG in PK_Tyr_Ser-Thr (in vitro)
- Prlr (prolactin receptor): Y532 VPETSKEyAKVSGVT (in vivo, human kinase)
- Ptpn11 (protein tyrosine phosphatase, non-receptor type 11): Y327 NSKPKKSyIATQGCL in Y_phosphatase (in vivo); Y304 PNEPVSDyINANIIM in Y_phosphatase (in vivo)
- Socs3 (suppressor of cytokine signaling 3): Y204 VNGHLDSyEKVTQLP (in vivo, human kinase)
- Stat3 (signal transducer and activator of transcription 3): Y705 DPGsAAPyLktkFIC (in vivo); Y705 DPGsAAPyLktkFIC (in vivo, human kinase)
- Stat5a (signal transducer and activator of transcription 5A): Y694 LAKAVDGyVkPQIKQ (in vivo)
- Stat5b (signal transducer and activator of transcription 5B): Y699 TAkAADGyVKPQIKQ (in vitro, human kinase)
